Reaction pattern (SMIRKS) and its reactant and product patterns
[#8-]S(=O)(=O)[#6:2]=[O:4]
[#8-]-[#6:2]=[O:4]

Rule Acylsulfonate > Carboxylate + HSO3-: [#8-]S(=O)(=O)[#6:2]=[O:4]>>[#8-]-[#6:2]=[O:4]